Glycerol degradation via glycerol kinase pathway in Salmonella schwarzengrund (strain CVM19633)

Class: Polyol metabolism

Sub-pathway: sn-glycerol 3-phosphate from glycerol
Step 1 of 1: Glycerol kinase, gene glpK (SeSA_A4302), UniProt B4TPU7, EC 2.7.1.30
  glycerol + ATP = sn-glycerol 3-phosphate + ADP + H(+) [RHEA:21644]
  Regulation: Activity of this regulatory enzyme is affected by several metabolites. Allosterically and non-competitively inhibited by fructose 1,6-bisphosphate (FBP) and unphosphorylated phosphocarrier protein EIIA-Glc (III-Glc), an integral component of the bacterial phosphotransferase (PTS) system.
  Function: Key enzyme in the regulation of glycerol uptake and metabolism. Catalyzes the phosphorylation of glycerol to yield sn-glycerol 3-phosphate.
  Evidence for the pathway: by sequence model

Sub-pathway: glycerone phosphate from sn-glycerol 3-phosphate (anaerobic route)
Step 1 of 1: Anaerobic glycerol-3-phosphate dehydrogenase subunit B, gene glpB (SeSA_A2513), UniProt B4TPG8, EC 1.1.5.3
  a quinone + sn-glycerol 3-phosphate = dihydroxyacetone phosphate + a quinol [RHEA:18977]
  Cofactors: FMN
  Evidence for the pathway: by sequence model
